Left side:
- 1,2-dibromoethane: CHEBI:28534; formula C2H4Br2, charge 0
- H2O [water]: CHEBI:15377; formula H2O, charge 0; SMILES O
Right side:
- 2-bromoethanol: CHEBI:47263; formula C2H5BrO, charge 0
- bromide: CHEBI:15858; formula Br, charge -1; SMILES [Br-]
- H(+) [hydron]: CHEBI:15378; formula H, charge 1; SMILES [H+]
Status: approved, chemically balanced.

Literature: PMID:9790663, PMID:10508409, PMID:8662955

These participants make up RHEA:87735: 1,2-dibromoethane + H2O = 2-bromoethanol + bromide + H(+)
Specific form of: 1-haloalkane + H2O = a halide anion + a primary alcohol + H(+) (RHEA:19081)
